Mir327 (MGI:MGI:3718507)
Organism: Mus musculus
Type: Gene Ontology causal activity model

Annotated activities:
- Mir327 acts causally upstream of or within cellular response to decreased oxygen levels [PMID 19147652]